Complex: CB1-Gphn-Nlgn2 complex
Species: Mus musculus
Database: CORUM
Description: During hippocampal adult neurogenesis CB1 regulates neuronal migration, while CB2 is essential for dendrite outgrowth (PMID:25082542)
Synonyms: Arhgef9(CB1)-Gphn-Nlgn2 complex
Purification: coimmunoprecipitation
Reference: PMID 25082542

Subunits (3):
- Arhgap32 (Rho GTPase activating protein 32): Rho GTPase-activating protein 32
- Gphn (gephyrin): Gephyrin
- Nlgn2 (neuroligin 2): Neuroligin-2
